TADA1 (Homo sapiens): relations recorded in Comparative Toxicogenomics Database
This database curates links between chemicals and genes. Its gene-to-gene pairs are inferred by rule, often only because both genes are linked to the same chemical, so the cited papers may not show a direct effect.

TADA1 has its expression controlled by NOG [PMID 27188386].
TADA1 is affected by 2-palmitoylglycerol [PMID 37199045]; Aflatoxin B2 alpha [PMID 30157460]; Gold [PMID 25523186]; Lactic Acid [PMID 30851411]; Silver [PMID 26014281]; aflatoxin B1 [PMID 27153756, 30157460]; aristolochic acid A [PMID 33212167]; benzo[a]pyrene [PMID 19770486, 21632981, 30157460]; benzo[a]pyrene diol epoxide I [PMID 19150397, 20382639]; benzo[e]pyrene [PMID 30157460]; cadmium atom [PMID 35301059]; copper(II) sulfate [PMID 19549813]; cyclosporin A [PMID 25562108]; dorsomorphin [PMID 27188386]; formaldehyde [PMID 20655997]; methapyrilene [PMID 30157460]; quercetin [PMID 21632981]; trichostatin A [PMID 26272509, 27188386, 28542535]; urethane [PMID 28818685]; valproic acid [PMID 23179753, 25979313, 28001369, 29154799].